One subsystem of iCN718, a genome-scale metabolic model of Acinetobacter baumannii AYE: 1 reaction and 24 genes.

1. HEXDECACID
   ATP C10H12N5O13P3 + 8 CoA + 7 FAD + Hexadecanoic acid + 7 NAD+ => 8 Acetyl-CoA + AMP C10H12N5O7P + 7 FADH2 + 7 NADH + Diphosphate  (cytosol)
   Genes: (ABAYE_RS13165 or ABAYE_RS18250) and ABAYE_RS06170 and (ABAYE_RS02695 or ABAYE_RS06455 or ABAYE_RS13170) and (ABAYE_RS07455 or ABAYE_RS12385 or ABAYE_RS17245) and (ABAYE_RS02955 or ABAYE_RS05085 or ABAYE_RS10550 or ABAYE_RS11580 or ABAYE_RS11650 or ABAYE_RS11685 or ABAYE_RS11945 or ABAYE_RS11950 or ABAYE_RS13155 or ABAYE_RS14225 or ABAYE_RS15890 or ABAYE_RS17245 or ABAYE_RS18685 or ABAYE_RS18690) and ABAYE_RS15425 and ABAYE_RS17250

Genes: ABAYE_RS13165, ABAYE_RS18250, ABAYE_RS06170, ABAYE_RS02695, ABAYE_RS06455, ABAYE_RS13170, ABAYE_RS07455, ABAYE_RS12385, ABAYE_RS17245, ABAYE_RS02955, ABAYE_RS05085, ABAYE_RS10550, ABAYE_RS11580, ABAYE_RS11650, ABAYE_RS11685, ABAYE_RS11945, ABAYE_RS11950, ABAYE_RS13155, ABAYE_RS14225, ABAYE_RS15890, ABAYE_RS18685, ABAYE_RS18690, ABAYE_RS15425, ABAYE_RS17250

Subsystem: Fatty acid metabolism       (hexadecanoic acid; c16:0)